# hsa-miR-4434

Organism: Homo sapiens
Source: miRTarBase
Content: experimentally tested microRNA to target interactions; genes are those of the organism named

Weak evidence from HITS-CLIP, PMID 19536157 (6):
SIPA1L1 PGM2L1 DPY19L4 HLA-DRB5 KIAA1958 PRKCH

Weak evidence from HITS-CLIP, PMID 23313552 (6):
- CAPZA1 (capping actin protein of muscle Z-line subunit alpha 1)
- MICOS10 (mitochondrial contact site and cristae organizing system subunit 10)
- EMP2 (epithelial membrane protein 2)
- SCARF1 (scavenger receptor class F member 1)
- SLC10A6 (solute carrier family 10 member 6)
- HS2ST1 (heparan sulfate 2-O-sulfotransferase 1)

Weak evidence from HITS-CLIP, PMID 23824327 (6):
ABCC6, BACH2, POU3F1, PTCD2, SLF1, SNRPD1

Weak evidence from HITS-CLIP, PMID 27418678 (3):
- MAP2 (microtubule associated protein 2)
- NSL1 (NSL1 component of MIS12 kinetochore complex)
- ZNF774 (zinc finger protein 774)

Weak evidence from PAR-CLIP, PMID 20371350 (24):
- ASTN2 (astrotactin 2)
- BLTP3A (bridge-like lipid transfer protein family member 3A)
- CMTM4 (CKLF like MARVEL transmembrane domain containing 4)
- CRMP1 (collapsin response mediator protein 1)
- DCAF7 (DDB1 and CUL4 associated factor 7)
- EN2 (engrailed homeobox 2)
- FMNL3 (formin like 3)
- GPR173 (G protein-coupled receptor 173)
- IGFBP5 (insulin like growth factor binding protein 5)
- KPNA6 (karyopherin subunit alpha 6)
- LCE1B (late cornified envelope 1B)
- LRRC3C (leucine rich repeat containing 3C)
- LRRC58 (leucine rich repeat containing 58)
- NCAPH (non-SMC condensin I complex subunit H)
- NIBAN2 (niban apoptosis regulator 2)
- RAC3 (Rac family small GTPase 3)
- SAMD14 (sterile alpha motif domain containing 14)
- SCOC (short coiled-coil protein)
- SERTAD2 (SERTA domain containing 2)
- SET (SET nuclear proto-oncogene)
- SOX4 (SRY-box transcription factor 4)
- SULT1B1 (sulfotransferase family 1B member 1)
- TAF7 (TATA-box binding protein associated factor 7)
- TNFRSF21 (TNF receptor superfamily member 21)

Weak evidence from PAR-CLIP, PMID 21572407 (9):
HOXA3, UBXN2A, HNRNPU, OTUD7B, LURAP1L, MAF, RBM38, NKIRAS2, ORC4

Weak evidence from PAR-CLIP, PMID 22012620 (6):
GFPT2, MTARC1, MTMR1, SIAH3, TRIM56, ZMYM1

Weak evidence from PAR-CLIP, PMID 22100165 (12):
KLF7, GOLGA8H, HAL, FBXW11, TNFAIP1, SMYD2, PLXNA2, CCDC80, ZNF84, ELP6, GOLGA8J, GOLGA8M

Weak evidence from PAR-CLIP, PMID 22291592 (1):
ELOVL6

Weak evidence from PAR-CLIP, PMID 23446348 (11):
REST, MAP7D1, HMGN2, PIM1, TBC1D13, MECP2, TMEM167A, ZNF12, CCNT1, CDC14B, SHISA9

Weak evidence from PAR-CLIP, PMID 23592263 (74):
AHCYL2, ALKBH5, CABLES1, CANX, CCL16, CCND2, CDC42SE1, CDKN1A, CES2, CHAC1, COL5A1, DAZAP2, DNAJC10, FSTL4, FXR2, GATA6, GIGYF1, GMFB, GPIHBP1, GPR137C, HRK, IDH3A, KCND1, KDM5C, LINC02691,
LRIG2, LRRC20, M6PR, MAPK13, MBD4, MTHFSD, MYL12A, NAT9, NID1, NUFIP2, NXN, PDE4DIP, PIM2, POTED, PSMD11, PTGR3, PTPN14, RAB2B, RASL10B, REXO2, RPRM, SACK1H, SAMD10, SEMA3F, SLC25A36,
SLC4A2, SLC7A5, SND1, SNORC, SOD2, SPATA6, SPOPL, SUMO1, SYT7, TAF12, TBL1XR1, TJP3, TMEM63A, TNPO2, TP53, TPM2, TRAF6, TRIB3, TRMT9B, UBE2G1, USP36, YARS1, ZFP91, ZNF34

Weak evidence from PAR-CLIP, PMID 24398324 (1):
- SLC2A1 (solute carrier family 2 member 1)

Weak evidence from PAR-CLIP, PMID 26701625 (29):
ALDH9A1, ANKRD52, APLP2, BCL9L, CEBPB, FOXO6, GATA2, HSP90B1, IFNLR1, ING4, KCNH2, KCNK5, LIMK1, NAB2, NFIC, NLGN2, PABPN1, PALD1, PHC2, PTPA, RBM23, SBNO1, SENP2, SETDB1, SFN,
SPRY4, SPRYD3, TOR4A, YWHAZ

Weak evidence from PAR-CLIP, PMID 27292025 (16):
- MNT (MAX network transcriptional repressor)
- AIG1 (androgen induced 1)
- ZFAND5 (zinc finger AN1-type containing 5)
- DUSP9 (dual specificity phosphatase 9)
- WNT8B (Wnt family member 8B)
- OCLN (occludin)
- NF2 (NF2, moesin-ezrin-radixin like (MERLIN) tumor suppressor)
- FUS (FUS DNA/RNA binding protein)
- LZIC (leucine zipper and CTNNBIP1 domain containing)
- AGAP9 (ArfGAP with GTPase domain, ankyrin repeat and PH domain 9)
- GRK4 (G protein-coupled receptor kinase 4)
- P2RY10 (P2Y receptor family member 10)
- CLSTN2 (calsyntenin 2)
- KDELR1 (KDEL endoplasmic reticulum protein retention receptor 1)
- EIF5AL1 (eukaryotic translation initiation factor 5A like 1)
- NUDCD2 (NudC domain containing 2)
